# PSMC2
Type: protein
Organism: Homo sapiens
Identifier: P35998
Protein name: 26S proteasome regulatory subunit 7

Curated causal relations that act on it:
UBE3A (Ubiquitin-protein ligase E3A) destabilizes PSMC2 by ubiquitination.
  Evidence (PMID 28559284; Homo sapiens, HEK-293 cell): Our experiments collectively suggest that UBE3A stimulates Wnt pathway activation by interacting with, ubiquitinating, and reducing the levels of multiple (PSMB1, PSMC2, PSMD2, and PSMD7) proteasome subunits.